Regulon: RhaS regulon
Species: Mannheimia succiniciproducens MBEL55E
Database: RegPrecise 3
Biological process: Rhamnose utilization
Effector: Rhamnose
Regulator family: AraC
Regulator locus tag: MS2322
Regulog: RhaS - Pasteurellales
Regulator type: Transcription factor
Regulation mode: activator
Size: 6 genes in 1 operons
Method: comparative genomics reconstruction; positions are relative to the first gene's start codon

Regulated operons:
- rhaB-rhaA-rhaD-rhaT-rhaO-rhaM. Site: ACTTTTGTTGTACTGCCA-(14)-TGGCAATTAGGTTAATGT at -107 (score 8.3). Genes: rhaB (MS2329): Rhamnulokinase (EC 2.7.1.5); rhaA (MS2328): L-rhamnose isomerase (EC 5.3.1.14); rhaD (MS2327): Rhamnulose-1-phosphate aldolase (EC 4.1.2.19); rhaT (MS2326): L-rhamnose-proton symporter; rhaO (MS2325): Lactaldehyde reductase (EC 1.1.1.77); rhaM (MS2324): L-rhamnose mutarotase.
